Organisms with evidence: Archaeoglobus fulgidus, Arabidopsis thaliana, Escherichia coli str. K-12 substr. MG1655, Homo sapiens, Saccharomyces cerevisiae, endosymbiont of Riftia pachyptila, Ensifer meliloti, Allochromatium vinosum, Rattus norvegicus, Trichomonas vaginalis, Methanocaldococcus jannaschii, Methanosarcina acetivorans, Streptomyces lavendulae subsp. lavendulae
Source: MetaCyc
The source copy stores no step order; order and directions below are inferred from shared metabolites.

Reaction steps:
1. H+ + sulfate + ATP <=> adenosine 5'-phosphosulfate + diphosphate (EC 2.7.7.4)
   enzyme: sulfate adenylyltransferase [Archaeoglobus fulgidus], encoded by sat (AF_1667); cofactors: Zn2+
   enzyme: sulfate adenylyltransferase [Arabidopsis thaliana], encoded by APS2 (At1g19920), APS1 (At3g22890); located in chloroplast
   enzyme: sulfate adenylyltransferase [Escherichia coli], encoded by cysD (b2752) + cysN (b2751); located in cytosol
   enzyme: sulfate adenylyltransferase [Homo sapiens], encoded by PAPSS1 (O43252), PAPSS2 (O95340)
   enzyme: sulfate adenylyltransferase [Saccharomyces cerevisiae], encoded by met3 (YJR010W); cofactors: Mg2+; inhibited by AMP (competitive), adenosine 5'-phosphosulfate (allosteric), hydrogen sulfide
   enzyme: sulfate adenylyltransferase, gene not recorded; cofactors: Zn2+, Co2+
   enzyme: sulfate adenylyltransferase [Arabidopsis thaliana], encoded by APS3 (At4g14680)
   enzyme: sulfate adenylyltransferase [endosymbiont of Riftia pachyptila], encoded by sat (Q54506)
   enzyme: ATP sulfurylase [Arabidopsis thaliana], encoded by APS4 (At5g43780)
   enzyme: sulfate adenylyltransferase, gene not recorded (protein sulfate adenylyltransferase large subunit + sulfate adenylyltransferase small subunit)
   enzyme: sulfate adenylyltransferase [Sinorhizobium meliloti], encoded by cysD (R00943) + cysN (R01111)
   enzyme: sulfate adenylyltransferase [Allochromatium vinosum], encoded by sat (Alvin_1118), cysD (D3RNJ5), cysN (D3RNJ6)
2. adenosine 5'-phosphosulfate + ATP => H+ + 3'-phosphoadenylyl-sulfate + ADP (EC 2.7.1.25)
   enzyme: adenylyl-sulfate kinase [Escherichia coli], encoded by cysC (b2750); cofactors: Mg2+; inhibited by adenosine 5'-phosphosulfate (competitive), 3'-phosphoadenylyl-sulfate, MgADP (competitive), MgADP; located in cytosol
   enzyme: APS kinase [Arabidopsis thaliana], encoded by AKN2 (At4g39940); located in plastid
   enzyme: adenylyl-sulfate kinase [Homo sapiens], encoded by PAPSS1 (O43252), PAPSS2 (O95340)
   enzyme: APS kinase [Arabidopsis thaliana], encoded by AKN1 (At2g14750); activated by a thioredoxin; inhibited by ATP (uncompetitive); located in plastid
   enzyme: adenylylsulfate kinase [Saccharomyces cerevisiae], encoded by met14 (YKL001C)
3. 3'-phosphoadenylyl-sulfate + a reduced thioredoxin => adenosine 3',5'-bisphosphate + sulfite + an oxidized thioredoxin + 2 H+ (EC 1.8.4.8)
   enzyme: phosphoadenosine phosphosulfate reductase [Escherichia coli], encoded by cysH (b2762); inhibited by adenosine 3',5'-bisphosphate (competitive); located in cytosol
   enzyme: phosphoadenosine phosphosulfate reductase [Saccharomyces cerevisiae], encoded by met16 (YPR167C)
4. sulfite + 3 NADPH + 5 H+ => hydrogen sulfide + 3 NADP+ + 3 H2O (EC 1.8.1.2)
   enzyme: assimilatory sulfite reductase (NADPH) [Saccharomyces cerevisiae], encoded by MET10 (YFR030W); cofactors: FAD, FMN, siroheme, an iron-sulfur cluster; inhibited by NADP+ (competitive), hydrogen sulfide (noncompetitive)
   enzyme: assimilatory sulfite reductase (NADPH) [Escherichia coli], encoded by cysJ (b2764) + cysI (b2763); cofactors: a [4Fe-4S] iron-sulfur cluster, FAD, FMN, siroheme; inhibited by NADP+ (competitive), p-chloromercuriphenylsulfonate, Co2+, arsenite (competitive), hydrogen cyanide (competitive); located in cytosol
   enzyme: assimilatory sulfite reductase (NADPH) [Saccharomyces cerevisiae], encoded by MET5
5. 3-phospho-D-glycerate + NAD+ <=> H+ + 3-phosphooxypyruvate + NADH (EC 1.1.1.95)
   enzyme: 3-phosphoglycerate dehydrogenase [Arabidopsis thaliana], encoded by PGDH (At1g17745); located in chloroplast
   enzyme: D-3-phosphoglycerate dehydrogenase [Escherichia coli], encoded by serA (b2913); inhibited by glycine (allosteric), L-serine (allosteric); located in cytosol
   enzyme: 3-phosphoglycerate dehydrogenase [Rattus norvegicus], encoded by Phgdh (O08651)
   enzyme: phosphoglycerate dehydrogenase [Trichomonas vaginalis], encoded by PGDH1 (A2DLU8)
   enzyme: D-3-phosphoglycerate dehydrogenase [Homo sapiens], encoded by PHGDH (O43175)
6. L-glutamate + 3-phosphooxypyruvate <=> O-phospho-L-serine + 2-oxoglutarate (EC 2.6.1.52)
   enzyme: phosphoserine transaminase [Trichomonas vaginalis], encoded by PSAT1 (A2FXW5); cofactors: pyridoxal 5'-phosphate
   enzyme: phosphoserine aminotransferase, gene not recorded (protein phosphoserine aminotransferase 1)
   enzyme: phosphoserine aminotransferase [Methanocaldococcus jannaschii], encoded by serC (MJ0959); cofactors: pyridoxal 5'-phosphate
   enzyme: phosphoserine aminotransferase [Arabidopsis thaliana], encoded by PSAT (At4g35630); located in chloroplast
   enzyme: phosphoserine aminotransferase [Methanosarcina acetivorans], encoded by serC (MA_2304)
   enzyme: phosphoserine aminotransferase [Homo sapiens], encoded by PSAT1 (Q9Y617)
   enzyme: 3-phosphoserine aminotransferase [Escherichia coli], encoded by serC (b0907); cofactors: pyridoxal 5'-phosphate; located in cytosol
   enzyme: phosphoserine transaminase [Rattus norvegicus], encoded by Psat1
7. O-phospho-L-serine + H2O => L-serine + phosphate (EC 3.1.3.3)
   enzyme: 3-phospho-L-serine phosphatase [Escherichia coli], encoded by phoA (b0383); located in periplasm (sensu Gram-negative Bacteria)
   enzyme: 3-phosphoserine phosphatase [Arabidopsis thaliana], encoded by PSP (At1g18640); inhibited by L-serine; located in chloroplast
   enzyme: 3-phosphoserine phosphatase [Escherichia coli], encoded by aphA (b4055); located in periplasm (sensu Gram-negative Bacteria)
   enzyme: phosphoserine phosphatase [Escherichia coli], encoded by serB (b4388); cofactors: Mg2+; inhibited by fluoride, L-serine; located in cytosol
   enzyme: L-3-phosphoserine phosphatase [Homo sapiens], encoded by PSPH (P78330)
8. L-serine + acetyl-CoA => O-acetyl-L-serine + coenzyme A (EC 2.3.1.30)
   enzyme: serine acetyltransferase [Escherichia coli], encoded by cysE (b3607); inhibited by glycine (competitive), L-cysteine (competitive), L-alanine, L-serine; located in cytosol
   enzyme: serine acetyltransferase [Arabidopsis thaliana], encoded by SAT1 (At1g55920), SAT1-a (At3g13110)
   enzyme: serine O-acetyltransferase [Streptomyces lavendulae], encoded by dcsE (D2Z028)
   enzyme: serine acetyltransferase [Arabidopsis thaliana], encoded by SAT52 (At5g56760); inhibited by L-cysteine (allosteric)
9. O-acetyl-L-serine + hydrogen sulfide => L-cysteine + acetate + H+ (EC 2.5.1.47)
   enzyme: O-acetylserine sulfhydrylase [Escherichia coli], encoded by cysK (b2414); cofactors: pyridoxal 5'-phosphate; located in cytosol
   enzyme: cysteine synthase [Trichomonas vaginalis], encoded by CS1 (A2EI82); cofactors: pyridoxal 5'-phosphate
   enzyme: L-cysteine synthase [Streptomyces lavendulae], encoded by dcsD (D2Z027)
   enzyme: cysteine synthase [Arabidopsis thaliana], encoded by OASB (At2g43750), OASA1 (At4g14880)
   enzyme: cysteine synthase, gene not recorded
   enzyme: cysteine synthase [Arabidopsis thaliana], encoded by OASC (At3g59760); cofactors: pyridoxal 5'-phosphate
   enzyme: cysteine synthase [Escherichia coli], encoded by cysM (b2421); cofactors: pyridoxal 5'-phosphate; located in cytosol
   follows step 4

Genes (46): sat, APS2, cysD, cysN, PAPSS1, APS1, PAPSS2, met3, APS3, APS4, cysC, AKN2, AKN1, met14, cysH, met16, MET10, cysJ, cysI, MET5, PGDH, serA, Phgdh, PGDH1, PHGDH, PSAT1, serC, PSAT, Psat1, phoA, PSP, aphA, serB, PSPH, cysE, SAT1, dcsE, SAT1-a, SAT52, cysK, CS1, dcsD, OASB, OASC, cysM, OASA1

The pathway described above is: superpathway of sulfate assimilation and cysteine biosynthesis

Identifier: SULFATE-CYS-PWY
Pathway class: Sulfur Compound Metabolism
Sub-pathways: L-serine biosynthesis I; L-cysteine biosynthesis I; assimilatory sulfate reduction I
Expected taxonomic range: Bacteria
Key reactions: adenylyl-sulfate kinase
